TSPAN18 (Homo sapiens): relations recorded in Comparative Toxicogenomics Database
This database curates links between chemicals and genes. Its gene-to-gene pairs are inferred by rule, often only because both genes are linked to the same chemical, so the cited papers may not show a direct effect.

TSPAN18 has its expression controlled by NOG [PMID 27188386].
TSPAN18 is affected by (-)-epigallocatechin 3-gallate [PMID 22079256]; 2-methylcholine [PMID 21179406]; 4,4'-sulfonyldiphenol [PMID 30616060, 31601247]; Aflatoxin B2 alpha [PMID 30157460]; CGP 52608 [PMID 28238834]; S-(1,2-dichlorovinyl)-L-cysteine [PMID 35811015]; acrylamide [PMID 32763439]; aflatoxin B1 [PMID 27153756, 30157460]; aldehyde [PMID 25014914]; atrazine [PMID 22378314]; benzo[a]pyrene [PMID 21569818, 21839799, 27901495, 30157460, 30453624]; benzo[e]pyrene [PMID 30157460]; bisphenol A [PMID 31601247]; butanal [PMID 26079696]; cadmium atom [PMID 35301059]; cisplatin [PMID 27392435]; dioxygen [PMID 26516004]; dorsomorphin [PMID 27188386]; fulvestrant [PMID 31601247]; hydralazine [PMID 17183730]; lead(0) [PMID 19921347]; lipopolysaccharide [PMID 35811015]; methapyrilene [PMID 30157460]; nickel atom [PMID 25583101]; pentanal [PMID 26079696].
TSPAN18 is affected by potassium chromate [PMID 22079256]; propanal [PMID 26079696]; sodium arsenite [PMID 25879800]; sunitinib [PMID 31533062]; trichostatin A [PMID 15901671, 24935251, 26272509, 27188386]; valproic acid [PMID 15901671, 17183730, 19101580, 23179753, 25979313, 26272509 and 3 more]; zoledronic acid [PMID 24714768].
TSPAN18 is in a complex with RORA.